Roles of GSK-3 and microRNAs on epithelial mesenchymal transition and cancer stem cells
Roles of GSK-3 and microRNAs on epithelial mesenchymal transition and cancer stem cells. James A. McCubrey, et al. Oncotarget. 2017 Feb 21;8(8):14221-14250. PMC5355173, F8

Panel A. GSK-3 can phosphorylate and activate TIP60 which is a histone acetyl transferase. Activated TIP60 acetylates TP53 which results in its activation. Activation of TP53 can result in transcription of miR-34. miR-34 can suppress many genes in the Wnt/beta-signaling and other signaling pathways. One consequence of inhibition of Axin2 is that GSK-3 may be active. Active GSK-3 can phosphorylate Snail which leads to its inactivation. These events can lead to decreased Wnt/beta-catenin signaling, EMT, invasion and metastasis. Panel B. Effects of demethylation of the miR-34 promoter region by either 5AzaC or SAHA on miR-34 expression and the regulation of gene involved in cell proliferation, self-renewal, invasion, EMT, E-cadherin and N-cadherin expression. In addition, miR-34 expression can induce TP53 expression which can influence genes involved in cell cycle regulation and apoptosis such as p21Cip-1, p27Kip-1 and Puma. This figure is presented to provide the reader an idea of some of the mechanisms that TP53 and miR-34 play on regulation of genes involved in Wnt/beta-catenin signaling and EMT and how the TP53 protein may be regulated by GSK-3-induced TIP60 acetylation. Furthermore, the promoter region of the miR-34 gene is regulated by methylation that may be altered by 5AzaC or SAHA treatment.

Automatic matches of the figure's words to Homo sapiens gene names (unchecked): TP53, AXIN2, WNT3, WNT1, LRP6, CDK6, SIRT1, CDH1, CTNNB1, CDH2
